Type: peptide

Targets:
GnRH1 receptor [GNRHR] (agonist, full agonist; pEC50 10.0; human; PMID 26774084)
GnRH1 receptor [Gnrhr] (agonist, full agonist; pIC50 7.7; rat; PMID 8013367)
GnRH1 receptor [GNRHR] (agonist, full agonist; pKd 7.7-8.5; human; PMID 26398856)
GnRH1 receptor [Gnrhr] (agonist, full agonist; pIC50 8.3; mouse; PMID 1328228)
GnRH1 receptor [GNRHR] (agonist, full agonist; pKi 7.3-8.4; human; PMID 11726197, 17095587)
GnRH1 receptor [GNRHR] (agonist, full agonist; pKi 7.9-8.4; human; PMID 26398856)
GnRH1 receptor [Gnrhr] (agonist, full agonist; pKi 6.8; rat; PMID 11726197)
GnRH1 receptor [Gnrhr] (agonist, full agonist; pEC50 7.8-7.9; mouse; PMID 26774084)
GnRH1 receptor [GNRHR] (agonist, full agonist, selective; pIC50 8.6; human; PMID 17452338)
GnRH2 receptor (agonist, full agonist; pIC50 7.4; monkey; PMID 15082521, 11493674)

Ligand: GnRH I